Curated chemical-gene interactions, Comparative Toxicogenomics Database
Organism: Rattus norvegicus

Effects on cell and tissue processes:
- [[Dietary Sucrose co-treated with lard] affects metabolic process] which results in increased abundance of the compound, in Serum (PMID 32581811)
- nuciferine inhibits the reaction [[[Dietary Sucrose co-treated with lard] affects metabolic process] which results in increased abundance of the compound], in Serum (PMID 32581811)

Compound: alpha-nicotyrine (MeSH C008615)
